Pathway: chorismate biosynthesis
Organism: Coxiella burnetii (strain CbuK_Q154) (Coxiella burnetii (strain Q154))

Class: Metabolic intermediate biosynthesis

Sub-pathway: chorismate from D-erythrose 4-phosphate and phosphoenolpyruvate
Step 2 of 7: 3-dehydroquinate synthase, gene aroB (CbuK_0192), UniProt B6J4A4, EC 4.2.3.4
  7-phospho-2-dehydro-3-deoxy-D-arabino-heptonate = 3-dehydroquinate + phosphate [RHEA:21968]
  Cofactors: Co(2+), Zn(2+), NAD(+)
  Location: Cytoplasm
  Evidence for the pathway: by sequence model
Step 3 of 7: 3-dehydroquinate dehydratase, gene aroD (CbuK_2120), UniProt B6J6K1, EC 4.2.1.10
  3-dehydroquinate = 3-dehydroshikimate + H2O [RHEA:21096]
  Evidence for the pathway: by sequence model
Step 4 of 7: Shikimate dehydrogenase (NADP(+)), gene aroE (CbuK_0199), UniProt B6J4B0, EC 1.1.1.25
  shikimate + NADP(+) = 3-dehydroshikimate + NADPH + H(+) [RHEA:17737]
  Function: Involved in the biosynthesis of the chorismate, which leads to the biosynthesis of aromatic amino acids. Catalyzes the reversible NADPH linked reduction of 3-dehydroshikimate (DHSA) to yield shikimate (SA).
  Evidence for the pathway: by sequence model
Step 5 of 7: Shikimate kinase, gene aroK (CbuK_0191), UniProt B6J4A3, EC 2.7.1.71
  shikimate + ATP = 3-phosphoshikimate + ADP + H(+) [RHEA:13121]
  Cofactors: Mg(2+)
  Location: Cytoplasm
  Function: Catalyzes the specific phosphorylation of the 3-hydroxyl group of shikimic acid using ATP as a cosubstrate.
  Evidence for the pathway: by sequence model
Step 6 of 7: 3-phosphoshikimate 1-carboxyvinyltransferase, gene aroA (CbuK_1310), UniProt B6J892, EC 2.5.1.19
  3-phosphoshikimate + phosphoenolpyruvate => 5-O-(1-carboxyvinyl)-3-phosphoshikimate + phosphate [RHEA:21256]
  Location: Cytoplasm
  Evidence for the pathway: by sequence model
